RHEA:44632: (3,5-dihydroxyphenyl)acetyl-CoA 1,2-dioxygenase

Enzyme classification: EC 1.13.11.80, (3,5-dihydroxyphenyl)acetyl-CoA 1,2-dioxygenase
Equation: (3,5-dihydroxyphenyl)acetyl-CoA + O2 = 2-(3,5-dihydroxyphenyl)-2-oxoacetate + CoA + H(+)
Left side:
- (3,5-dihydroxyphenyl)acetyl-CoA [3,5-dihydroxyphenylacetyl-CoA(4−)]: CHEBI:84554; formula C29H38N7O19P3S, charge -4; SMILES CC(C)(COP(=O)([O-])OP(=O)([O-])OC[C@H]1O[C@@H](n2cnc3c(N)ncnc32)[C@H](O)[C@@H]1OP(=O)([O-])[O-])[C@@H](O)C(=O)NCCC(=O)NCCSC(=O)Cc1cc(O)cc(O)c1
- O2 [dioxygen]: CHEBI:15379; formula O2, charge 0; SMILES O=O
Right side:
- 2-(3,5-dihydroxyphenyl)-2-oxoacetate [3,5-dihydroxyphenylglyoxylate]: CHEBI:75210; formula C8H5O5, charge -1; SMILES O=C([O-])C(=O)c1cc(O)cc(O)c1
- CoA [coenzyme A(4−)]: CHEBI:57287; formula C21H32N7O16P3S, charge -4; SMILES CC(C)(COP(=O)([O-])OP(=O)([O-])OC[C@H]1O[C@@H](n2cnc3c(N)ncnc32)[C@H](O)[C@@H]1OP(=O)([O-])[O-])[C@@H](O)C(=O)NCCC(=O)NCCS
- H(+) [hydron]: CHEBI:15378; formula H, charge 1; SMILES [H+]
Reaction SMILES (left to right): CC(C)(COP(=O)([O-])OP(=O)([O-])OC[C@H]1O[C@@H](N2C=NC3=C2N=CN=C3N)[C@H](O)[C@@H]1OP(=O)([O-])[O-])[C@@H](O)C(=O)NCCC(=O)NCCSC(=O)CC1=CC(O)=CC(O)=C1.O=O>>O=C([O-])C(=O)C1=CC(O)=CC(O)=C1.CC(C)(COP(=O)([O-])OP(=O)([O-])OC[C@H]1O[C@@H](N2C=NC3=C2N=CN=C3N)[C@H](O)[C@@H]1OP(=O)([O-])[O-])[C@@H](O)C(=O)NCCC(=O)NCCS.[H+]
Status: approved, chemically balanced.
Cross-references: MetaCyc RXN-16269; KEGG R06624

Enzymes curated in Swiss-Prot (2 proteins, 2 organisms):
- Amycolatopsis orientalis (Nocardia orientalis): dpgC, (3,5-dihydroxyphenyl)acetyl-CoA 1,2-dioxygenase (G4V4T6; experimental; PMID:11752437)
- Streptomyces toyocaensis: BU52_01220, (3,5-dihydroxyphenyl)acetyl-CoA 1,2-dioxygenase (Q8KLK7; experimental; PMID:17507985, PMID:18004875)

Literature: PMID:11752437, PMID:18004875, PMID:1752437, PMID:17507985
